Decrease, Cuticular chitin content
Key event 1523, AOP-Wiki

Level of organisation: Tissue
Organ: cuticle
Component: process cuticle development (GO:0042335), object cuticle (UBERON:0001002), action decreased
Upstream events: Inhibition, Chitin synthase 1; Increase, Opening of voltage-dependent calcium channel
Downstream events: Increase, Premature molting
Taxa (evidence): Pieris brassicae (high), Lucilia cuprina (high), Bombyx mori (high), Artemia salina (high), Ostrinia nubilalis (high)
Life stages: Larvae (high), Juvenile (high), Adult (moderate)
Sex: Unspecific (moderate)

Part of:
- Chitin synthase 1 inhibition leading to mortality (AOP 360, as key event)
- Sulfonylureareceptor binding leading to mortality (AOP 361, as key event)
- Ecdysone receptor antagonism leading to mortality via inhibition of chitin synthase 1 (AOP 606, as key event)

How it works:
This key event describes the decrease in cuticular chitin content. Chitin is a major part of the arthropod cuticle and therefore also responsible for its integrity (Reynolds 1987; Muthukrishnan et al. 2012). The cuticle is the exoskeleton of arthropods and has manifold functions, it protects organisms from predators, loss of water, acts as a physical barrier against microbial pathogens and provides support for muscular function (Vincent and Wegst 2004). Hence, cuticular chitin is also indispensable for the development of arthropods, as an immaculate cuticle is required for proper molting and therefore also for the growth of an organism.

How it is measured or detected:
Several ways to determine cuticular chitin are described in the literature. Some of them are based on the determination of amino sugars after digestion or hydrolysis of chitin. For example, after the digestion of chitin by a bacterial chitinase, the N-Acetylclucosamine (GlcNAc) amount can be determined colorimetrically by a modified Morgan-Elson assay (Reissig et al. 1955; Arakane et al. 2005). Alternatively, one can also quantify glucosamine colorimetrically after deacetylation and hydrolysis of chitin (Lehmann and White 1975; Zhang and Zhu 2006).
There also exists an approach based on the detection of fluorescence after staining with calcofluor white. In this assay, no treatment of the samples is necessary, the detection is carried out in homogenates of the respective organisms as calcofluor white directly binds to chitin (Henriques et al. 2020).
Chitin can also be quantified using radioactively labelled precursors (e.g. 14C-UDP-GlcNAc) which are incorporated into in vitro cultured integument pieces or into the cuticle of whole organisms (Gijswijt et al. 1979; Turnbull and Howells 1982; Calcott and Fatig 1984; Gelman and Borkovec 1986).
Another possibility is to use the non-radioactive assay developed to measure chitin synthase activity (Lucero et al. 2002; Zhang and Yan Zhu 2013). Instead of adding an enzyme extract and chitin precursors to the reaction, one could simply add homogenized chitin containing material to the reaction to quantify its chitin content.

Taxonomic applicability:
Taxonomic: Effect data for the occurrence of this KE exist from Pieris brassicae, Lucilia cuprina, Bombyx mori, Artemia salina and Ostrinia nubilalis, defining its taxonomic applicability. Most likely, this KE is applicable to the whole phylum of arthropods, as they all rely on chitin as part of their exoskeleton.
Life stage: This KE is applicable for organisms synthesizing chitin in order to grow and develop, namely larval stages of insects and all life stages of crustaceans and arachnids.
Sex: This KE is applicable to all sexes.
Chemical: Substances known decrease the cuticular chitin content are of the family of pyrimidine nucleosides (e.g. polyoxin D and nikkomycin Z) (Gijswijt et al. 1979; Turnbull and Howells 1982; Calcott and Fatig 1984; Zhuo et al. 2014; Osada 2019). There also exists evidence for phthalimides (captan, captafol and folpet) to to decrease the cuticular chitin content in vitro (Gelman and Borkovec 1986). However, as these substances are known to covalently bind to thiol groups in proteins (Lukens and Sisler 1958), it is not clear if the inhibition is due to specific CHS-1 inhibition or due to unspecific protein binding.

References:
Arakane Y, Muthukrishnan S, Kramer KJ, Specht CA, Tomoyasu Y, Lorenzen MD, Kanost M, Beeman RW. 2005. The Tribolium chitin synthase genes TcCHS1 and TcCHS2 are specialized for synthesis of epidermal cuticle and midgut peritrophic matrix. Insect Mol Biol. 14(5):453–463. doi:10.1111/j.1365-2583.2005.00576.x.
Calcott PH, Fatig RO. 1984. Inhibition of Chitin metabolism by Avermectin in susceptible Organisms. J Antibiot (Tokyo). 37(3):253–259. doi:10.7164/antibiotics.37.253.
Clarke KU. 1957. On the Increase in Linear Size During Growth in Locusta Migratoria L. Proc R Entomol Soc London Ser A, Gen Entomol. 32(1–3):35–39. doi:10.1111/j.1365-3032.1957.tb00361.x.
Dall W, Smith DM, Press B. 1978. Water uptake at ecdysis in the western rock lobster. J Exp Mar Bio Ecol. 35(1960). doi:10.1016/0022-0981(78)90074-6.
deFur PL, Mangum CP, McMahon BR. 1985. Cardiovascular and Ventilatory Changes During Ecdysis in the Blue Crab Callinectes Sapidus Rathbun. J Crustac Biol. 5(2):207–215. doi:10.2307/1547867.
Ewer J. 2005. How the ecdysozoan changed its coat. PLoS Biol. 3(10):1696–1699. doi:10.1371/journal.pbio.0030349.
Gelman DB, Borkovec AB. 1986. The pharate adult clasper as a tool for measuring chitin synthesis and for identifying new chitin synthesis inhibitors. Comp Biochem Physiol Part C, Comp. 85(1):193–197. doi:10.1016/0742-8413(86)90073-3.
Gijswijt MJ, Deul DH, de Jong BJ. 1979. Inhibition of chitin synthesis by benzoyl-phenylurea insecticides, III. Similarity in action in Pieris brassicae (L.) with Polyoxin D. Pestic Biochem Physiol. 12(1):87–94. doi:10.1016/0048-3575(79)90098-1.
Henriques BS, Garcia ES, Azambuja P, Genta FA. 2020. Determination of Chitin Content in Insects: An Alternate Method Based on Calcofluor Staining. Front Physiol. 11(February):1–10. doi:10.3389/fphys.2020.00117.
Lee RM. 1961. The variation of blood volume with age in the desert locust (Schistocerca gregaria Forsk.). J Insect Physiol. 6(1):36–51. doi:10.1016/0022-1910(61)90090-7.
Lehmann PF, White LO. 1975. Chitin Assay Used to Demonstrate Renal Localization and Cortisone-Enhanced Growth of Aspergillus fumigatus Mycelium in Mice. Infect Immun. 12(5):987–992.
Lucero HA, Kuranda MJ, Bulik DA. 2002. A nonradioactive, high throughput assay for chitin synthase activity. Anal Biochem. 305(1):97–105.
doi:10.1006/abio.2002.5594.
Lukens RJ, Sisler HD. 1958. 2-Thiazolidinethione-4-carboxylic acid from the reaction of captan with cysteine. Science (80- ). 127(3299):650. doi:10.1126/science.127.3299.650.
Muthukrishnan S, Merzendorfer H, Arakane Y, Kramer KJ. 2012. Chitin Metabolism in Insects. Elsevier B.V. http://dx.doi.org/10.1016/B978-0-12-384747-8.10007-8.
Osada H. 2019. Discovery and applications of nucleoside antibiotics beyond polyoxin. J Antibiot (Tokyo). 72(12):855–864. doi:10.1038/s41429-019-0237-1. http://dx.doi.org/10.1038/s41429-019-0237-1.
Reissig JL, Strominger JL, Leloir LF. 1955. A modified colorimetric method for the estimation of N-acetylamino sugars. J Biol Chem.:959–966.
Reynolds SE. 1987. The cuticle, growth and moulting in insects: The essential background to the action of acylurea insecticides. Pestic Sci. 20(2):131–146. doi:10.1002/ps.2780200207.
Turnbull IF, Howells AJ. 1982. Effects of several larvicidal compounds on chitin biosynthesis by isolated larval integuments of the sheep blowfly Lucilia cuprina. Aust J Biol Sci. 35(5):491–504. doi:10.1071/BI9820491.
Vincent JFV, Wegst UGK. 2004. Design and mechanical properties of insect cuticle. Arthropod Struct Dev. 33(3):187–199. doi:10.1016/j.asd.2004.05.006.
Zhang J, Zhu KY. 2006. Characterization of a chitin synthase cDNA and its increased mRNA level associated with decreased chitin synthesis in Anopheles quadrimaculatus exposed to diflubenzuron. Insect Biochem Mol Biol. 36(9):712–725. doi:10.1016/j.ibmb.2006.06.002.
Zhang X, Yan Zhu K. 2013. Biochemical characterization of chitin synthase activity and inhibition in the African malaria mosquito, Anopheles
gambiae. Insect Sci. 20(2):158–166. doi:10.1111/j.1744-7917.2012.01568.x.
Zhuo W, Fang Y, Kong L, Li X, Sima Y, Xu S. 2014. Chitin synthase A: A novel epidermal development regulation gene in the larvae of Bombyx mori. Mol Biol Rep. 41(7):4177–4186. doi:10.1007/s11033-014-3288-1.